Organism: WU Polyomavirus
Specific function: Promotes efficient viral genome replication by accelerating both G1 and S phase progression of the cell cycle. Inhibits host PP2A by binding to the A subunit, thereby displacing lower affinity regulatory B subunit. Inactivation of PP2A in turn results in the transactivation of cyclin A and cyclin D1 promoters. Late during the infection cycle, ST may induce dephosphorylation of host MTOR, leading to the inhibition of cap-dependent translation. May establish and maintain high levels of viral genomes during persistent infection in cell culture.
Domains: Papo_T_antigen (PF02380)

## Associated metabolites
Cyclin D1

## Gene Ontology
Biological process: viral reproduction
Cellular component: host cell nucleus; host cell cytoplasm
Molecular function: metal ion binding

## References
PMID 17480120

Protein: Small t antigen (gene (REFSEQ) WU POLYOMAVIRUS; SMALL T ANTIGEN, UniProt A5HBD7, HMDBP12784); also called ST, ST-AG